One subsystem of Scott2024 - Genome-scale metabolic model of Clostridium luticellarii (BioModels MODEL2411260001), a genome-scale metabolic model of Clostridium luticellarii: 7 reactions and 8 genes.
The model assigns no subsystems; reactions are grouped by the KEGG pathway of their KEGG reaction, so a group may be only a fragment of its pathway.

- ATP + L-Glutamate + TRNA (Glu) -> AMP + L-Glutamyl-tRNA(Glu) + Diphosphate in the cytosol. Glutamyl-tRNA synthetase (EC 6.1.1.17, 6.1.1.24), encoded by CLJU_RS06575 [PRR83092.1]. KEGG R05578; MetaNetX MNXR100295.
- ATP + L-Isoleucine + TRNA(Ile) -> AMP + L-Isoleucyl-tRNA(Ile) + Diphosphate in the cytosol. Isoleucyl-tRNA synthetase (EC 6.1.1.5), encoded by CLJU_RS00920 [PRR84231.1]. KEGG R03656; MetaNetX MNXR100820.
- ATP + L-Leucine + TRNA(Leu) -> AMP + L-Leucyl-tRNA(Leu) + Diphosphate in the cytosol. Leucyl-tRNA synthetase (EC 6.1.1.4), encoded by CLJU_RS01345 [PRR86157.1]. KEGG R03657; MetaNetX MNXR101053.
- ATP + TRNA(Val) + L-Valine -> AMP + Diphosphate + L-Valyl-tRNA(Val) in the cytosol. Valyl-tRNA synthetase (EC 6.1.1.9), encoded by CLJU_RS17105 [PRR79650.1]. KEGG R03665; MetaNetX MNXR105186.
- ATP + L-Methionine + TRNA(Met) -> AMP + L-Methionyl-tRNA (Met) + Diphosphate in the cytosol. Methionyl-tRNA synthetase (EC 6.1.1.10), encoded by PRR82128.1. KEGG R03659; MetaNetX MNXR101488.
- ATP + L-Phenylalanine + TRNA(Phe) -> AMP + L-Phenylalanyl-tRNA(Phe) + Diphosphate in the cytosol. Phenylalanyl-tRNA synthetase (EC 6.1.1.20), encoded by PRR86260.1 or PRR86261.1. KEGG R03660; MetaNetX MNXR102634.
- ATP + L-Serine + TRNA(Ser) -> AMP + Diphosphate + L-Seryl-tRNA(Ser) in the cytosol. Seryl-tRNA synthetase (EC 6.1.1.11), encoded by PRR80894.1. KEGG R03662; MetaNetX MNXR104350.

Genes: CLJU_RS06575, CLJU_RS00920, CLJU_RS01345, CLJU_RS17105, PRR82128.1, PRR86260.1, PRR86261.1, PRR80894.1

Subsystem: Aminoacyl-tRNA biosynthesis